Reaction: Na+ + Proline betaine <-> Na+ + Proline betaine (SABIO-RK)

Rhizobium meliloti: enzyme, betS (G3XCN6). Source: BetS is a major glycine betaine/proline betaine transporter required for early osmotic adjustment in Sinorhizobium meliloti (PMID 11976294).
  - Na+ + Proline betaine => Na+ + Proline betaine; rate law Michaelis-Menten; recombinant; 37 °C; concentration(Proline betaine) 1e-06 to 0.0001 M, Vmax 1.25e-06 ± 3e-07 mol s^-1 g^-1, Km(Proline betaine) 5.6e-05 ± 6e-06 M